# rpoH

Organism: Escherichia coli K-12 MG1655
Source: RegulonDB 14.5
Location: 3599929-3600783, reverse strand
Promoter sequences: the transcription start is the capital letter

Genes in order:
1. rpoH (b3461): RNA polymerase sigma factor RpoH

Transcription units:
- rpoH, from promoter rpoHp2 (sigma38), start -220 from rpoH, sequence acggtacaacatttacgccactttacgcctgaataataaaagcgtgttatactctttcccTgcaatgggttccgtagcagg; activated by CpxR-phosphorylated; ends at a mapped terminator. Weak evidence, PMID 3315851.
- rpoH, from promoter rpoHp5 (sigma70), start -66 from rpoH, sequence tgcattgaacttgtggataaaatcacggtctgataaaacagtgaatgataacctcgttgcTcttaagctctggcacagttg; activated by CRP-cyclic-AMP; repressed by CytR, CRP-cyclic-AMP; ends at a mapped terminator. Weak evidence, PMID 3315851, 9767576, 9155036, 8736525, 20000490, 2170326, 1962841, 8969182, 9466254, 1649947, 1327747, 10347150, 12391883, 10766824.
- rpoH, from promoter rpoHp4 (sigma70), start -80 from rpoH, sequence tttattcacaagcttgcattgaacttgtggataaaatcacggtctgataaaacagtgaatGataacctcgttgctcttaag; repressed by CytR, DnaA-ATP, CRP-cyclic-AMP; ends at a mapped terminator. Weak evidence, PMID 3315851, 8808920, 9767576, 9155036, 8736525, 20000490, 2170326, 1962841, 8969182, 9466254, 1649947, 1327747, 10347150, 12391883, 10766824.
- rpoH, from promoter rpoHp1 (sigma70), start -220 from rpoH, sequence acggtacaacatttacgccactttacgcctgaataataaaagcgtgttatactctttcccTgcaatgggttccgtagcagg; activated by CpxR-phosphorylated; ends at a mapped terminator. Weak evidence, PMID 3315851.
- rpoH, from promoter rpoHp3 (sigma24), start -87 from rpoH, sequence tgcgtaatttattcacaagcttgcattgaacttgtggataaaatcacggtctgataaaacAgtgaatgataacctcgttgc; repressed by CytR, DnaA-ATP, CRP-cyclic-AMP; ends at a mapped terminator. Weak evidence, PMID 3315851, 9767576, 9155036, 8736525, 20000490, 2170326, 1962841, 8969182, 9466254, 1649947, 1327747, 10347150, 12391883, 10766824.
- rpoH, from promoter rpoHp6 (sigma54), start -30 from rpoH, sequence aacagtgaatgataacctcgttgctcttaagctctggcacagttgttgctaccactgaagCgccagaagatatcgattgag; activated by IHF; ends at a mapped terminator. Weak evidence, PMID 3315851, 9987139.
